# TRIM49C
Type: protein
Organism: Homo sapiens
Identifier: P0CI26
Protein name: Tripartite motif-containing protein 49C

Curated causal relations that act on it:
- Ub:E2 (complex: E2 conjugating enzyme, Ubiquitin) up-regulates the activity of TRIM49C by ubiquitination.
  Evidence (PMID 34199813; Homo sapiens): The ubiquitination process is mediated sequentially by three classes of enzymes consisting of a Ub-activating enzyme E1, a Ub-conjugating enzyme E2, and a Ub ligase E3. Ub is first activated by E1 in an adenosine 5′-triphosphate (ATP)-dependent manner t